A biosynthetic gene cluster
Organism: Streptomyces lydicus (NCBI taxon 47763)
Biosynthetic class: NRPS, Type I; PKS, Type I; saccharide, hybrid/tailoring
Locus: FN433113.1. Evidence linking the locus to the compound: Knock-out studies
Annotation: completeness complete, quality questionable.

Genes, in cluster order
- CBA11554.1 (145 aa, + strand): putative glycerophosphoryl diester phosphodiesterase
- CBA11555.1 (128 aa, + strand): hypothetical protein
- slgR2 (CBA11556.1; 943 aa, + strand): LuxR-family transcriptional regulator. predicted role: regulatory
- slgN2 (CBA11557.1; 707 aa, - strand): non-ribosomal peptide synthetase. predicted role: biosynthetic; domain order Condensation_LCL - PCP
- slgL (CBA11558.1; 280 aa, - strand): hypothetical protein
- slgM (CBA11559.1; 426 aa, - strand): methyltransferase
- slgS7 (CBA11560.1; 218 aa, - strand): NDP-hexose-3,5-epimerase. predicted role: biosynthetic, additional; domains dTDP_sugar_isom
- slgS6 (CBA11561.1; 434 aa, - strand): NDP-hexose-3,4-dehydratase. predicted role: biosynthetic, additional; domains DegT_DnrJ_EryC1
- slgS5 (CBA11562.1; 340 aa, - strand): NDP-4-keto-6-deoxyhexose reductase. predicted role: biosynthetic, additional; domains RmlD_sub_bind
- slgS4 (CBA11563.1; 338 aa, - strand): NDP-hexose-3-ketoreductase. predicted role: biosynthetic, additional
- slgS3 (CBA11564.1; 450 aa, - strand): NDP-hexose-2,3-dehydratase
- slgO2 (CBA11565.1; 413 aa, - strand): cytochrome P450. predicted role: biosynthetic, additional; domains p450
- slgC2 (CBA11566.1; 284 aa, - strand): putative secreted hydrolase
- slgG (CBA11567.1; 391 aa, + strand): glycosyltransferase. role: tailoring (shown by knock-out); domains MGT
- slgZ (CBA11568.1; 326 aa, + strand): asparaginyl-tRNA synthetase-like. role: scaffold biosynthesis (shown by knock-out)
- slgE3 (CBA11569.1; 440 aa, + strand): ferredoxin-dependent glutamate synthase
- slgN1 (CBA11570.1; 567 aa, + strand): non-ribosomal peptide synthetase. predicted role: biosynthetic, additional; domain order AMP-binding
- slgS2 (CBA11571.1; 328 aa, - strand): NDP-glucose-4,6-dehydratase. predicted role: biosynthetic, additional; domain order NAD_binding_4
- slgS1 (CBA11572.1; 355 aa, - strand): NDP-glucose synthase. predicted role: biosynthetic, additional; domains NTP_transf_3
- slgE2 (CBA11573.1; 449 aa, - strand): glutamate mutase-E chain
- slgE1 (CBA11574.1; 153 aa, - strand): glutamate mutase subunit. role: precursor biosynthesis (shown by knock-out)
- slgY (CBA11575.1; 699 aa, + strand): putative ATP/GTP binding-protein
- slgR1 (CBA11576.1; 220 aa, - strand): TetR-family transcriptional regulator. predicted role: regulatory
- slgT (CBA11577.1; 515 aa, + strand): putative transport integral membrain protein. predicted role: transport
- slgO1 (CBA11578.1; 414 aa, + strand): cytochrome P450. predicted role: biosynthetic, additional; domains p450
- slgX (CBA11579.1; 515 aa, - strand): putative ent-copalyl diphosphate synthase. predicted role: biosynthetic; domains terpene_cyclase
- slgC1 (CBA11580.1; 300 aa, - strand): putative secreted hydrolase
- slgB (CBA11581.1; 260 aa, - strand): thioesterase type II. predicted role: biosynthetic, additional; domain order Thioesterase
- slgA3 (CBA11582.1; 3447 aa, - strand): polyketide synthase type I. predicted role: biosynthetic; domain order PKS_KS(Modular-KS) - PKS_AT - PKS_DH - PKS_KR - ACP - PKS_KS(Modular-KS) - PKS_AT - PKS_KR - PKS_PP
- slgA2 (CBA11583.1; 3479 aa, - strand): polyketide synthase type I. predicted role: biosynthetic; domain order PKS_Docking_Nterm - PKS_KS(Modular-KS) - PKS_AT - PKS_KR - ACP - PKS_KS(Modular-KS) - PKS_AT - PKS_DH - PKS_KR - ACP
- slgA1 (CBA11584.1; 6171 aa, - strand): polyketide synthase type I. predicted role: biosynthetic; domain order PKS_KS(Hybrid-KS) - PKS_AT - PKS_DHt - ACP - PKS_KS(Modular-KS) - PKS_AT - PKS_KR - ACP - PKS_KS(Modular-KS) - PKS_AT - PKS_KR - PKS_PP - PKS_KS(Modular-KS) - PKS_AT - PKS_DH - PKS_KR - ACP - PKS_Docking_Cterm
- CBA11585.1 (246 aa, + strand): putative integral membrane protein
- CBA11586.1 (311 aa, + strand): putative integral membrane protein
- CBA11587.1 (220 aa, + strand): putative integral membrane protein
- CBA11588.1 (242 aa, + strand): putative hydrolase. predicted role: biosynthetic, additional
- CBA11589.1 (132 aa, - strand): hypothetical protein
- CBA11590.1 (205 aa, + strand): putative TetR-family transcriptional regulator. predicted role: regulatory
- CBA11591.1 (142 aa, + strand): hypothetical protein

Assembly line
Module 0 on slgA1 (PKS modular): ketosynthase - acyltransferase - ACP
Module 1 on slgA1 (PKS modular): ketosynthase - acyltransferase - ketoreductase - ACP
Module 2 on slgA1 (PKS modular): ketosynthase - acyltransferase - ketoreductase - ACP
Module 3 on slgA1 (PKS modular): ketosynthase - acyltransferase - ketoreductase - dehydratase - ACP
Module 4 on slgA2 (PKS modular): ketosynthase - acyltransferase - ketoreductase - ACP
Module 5 on slgA2 (PKS modular): ketosynthase - acyltransferase - ketoreductase - dehydratase - ACP
Module 6 on slgA3 (PKS modular): ketosynthase - acyltransferase - ketoreductase - dehydratase - ACP
Module 7 on slgA3 (PKS modular): ketosynthase - acyltransferase - ketoreductase - ACP

References: PMID 19875077, PMID 21398531, PMID 21665968, PMID 22569159, PMID 22726958, PMID 22820841

This cluster makes streptolydigin (MIBiG BGC0001046).

Compounds
- streptolydigin: C32H44N2O9, 600.3047 Da; SMILES C[C@H]1[C@H]2C=C[C@@]3(CO3)[C@](O2)(O[C@@H]1[C@H](C)/C=C(\C)/C=C/C(=C\4/C(=O)[C@@H](N(C4=O)[C@@H]5CC[C@@H]([C@@H](O5)C)O)[C@H](C)C(=O)NC)/O)C; bioactivity: antibacterial; database ids pubchem:54708748